Lactosylceramide alpha-2,3-sialyltransferase (ST3GAL5, UniProt Q9UNP4)

Organism: Homo sapiens
EC: 2.4.99.9

Reactions catalysed:
Cytidine monophosphate N-acetylneuraminic acid + Lactosylceramide (d18:1/25:0) => Cytidine monophosphate + Ganglioside GM3 (d18:1/24:1(15Z))

Function:
Catalyzes the formation of ganglioside GM3 (alpha-N-acetylneuraminyl-2,3-beta-D-galactosyl-1, 4-beta-D-glucosylceramide).